L-proline biosynthesis in Corynebacterium diphtheriae (strain ATCC 700971 / NCTC 13129 / Biotype gravis)

Class: Amino-acid biosynthesis

Sub-pathway: L-glutamate 5-semialdehyde from L-glutamate
Step 1 of 2: Glutamate 5-kinase, gene proB (DIP1777), UniProt Q6NFV9, EC 2.7.2.11
  L-glutamate + ATP = L-glutamyl 5-phosphate + ADP [RHEA:14877]
  Location: Cytoplasm
  Function: Catalyzes the transfer of a phosphate group to glutamate to form L-glutamate 5-phosphate.
  Evidence for the pathway: by sequence model
Step 2 of 2: Gamma-glutamyl phosphate reductase, gene proA (DIP1776), UniProt Q6NFW0, EC 1.2.1.41
  L-glutamate 5-semialdehyde + phosphate + NADP(+) = L-glutamyl 5-phosphate + NADPH + H(+) [RHEA:19541]
  Location: Cytoplasm
  Evidence for the pathway: by sequence model
